G(M3) Ganglioside
Canis lupus familiaris, Comparative Toxicogenomics Database, MeSH D005679

Effects on cell and tissue processes:
- [RV 538 results in decreased glycosphingolipid biosynthetic process] which results in decreased abundance of G(M3) Ganglioside, in Madin Darby Canine Kidney Cells (PMID 8086032)
